cytisine
Bos taurus, Comparative Toxicogenomics Database, MeSH C004712

Interactions in context:
- cytisine inhibits the reaction [epibatidine binds to [CHRNA3 protein binds to CHRNB4 protein]] (PMID 12770692)
